MNXR182726: TrnRxn_cpd30727

Reaction: L-Rhamnose monohydrate (MNXM527812) [side 1] = L-Rhamnose monohydrate (MNXM527812) [side 2]
Mass and charge balanced. Transport between compartments.
Compounds:
- L-Rhamnose monohydrate (MNXM527812; seedM:cpd30727)

The same reaction in each source database:
- ModelSEED rxn39118 (TrnRxn_cpd30727): L-Rhamnose monohydrate [inside] = L-Rhamnose monohydrate [outside]
